Reaction: NADH (MNXM10) + NH4(+) (MNXM729302) + 2-Oxo acid (MNXM730326) = alpha-Amino acid (MNXM735847) + NAD(+) (MNXM8) + H2O (WATER)
Not balanced or not checked.
Compounds:
- NADH (MNXM10; chebi:57945), C21H27N7O14P2, charge -2, SMILES NC(=O)C1=CN([C@@H]2O[C@H](COP(=O)([O-])OP(=O)([O-])OC[C@H]3O[C@@H](N4C=NC5=C4N=CN=C5N)[C@H](O)[C@@H]3O)[C@@H](O)[C@H]2O)C=CC1
- NH4(+) (MNXM729302; chebi:28938), H4N, charge 1, SMILES [H][N+]([H])([H])[H]
- 2-Oxo acid (MNXM730326; seedM:cpd11625), C2O3*, charge -1, SMILES [*]C(=O)C(=O)[O-]
- alpha-Amino acid (MNXM735847; seedM:cpd03077), C2H4NO2*, charge 0, SMILES [*]C([NH3+])C(=O)[O-]
- NAD(+) (MNXM8; chebi:57540), C21H26N7O14P2, charge -1, SMILES NC(=O)C1=CC=C[N+]([C@@H]2O[C@H](COP(=O)([O-])OP(=O)([O-])OC[C@H]3O[C@@H](N4C=NC5=C4N=CN=C5N)[C@H](O)[C@@H]3O)[C@@H](O)[C@H]2O)=C1
- H2O (WATER; mnx:WATER), H2O, charge 0, SMILES [H]O[H]

The same reaction in each source database:
- ModelSEED: H2O + NAD + alpha-Amino acid = NADH + NH3 + H+ + 2-Oxo acid

Names: alpha-amino acid:NAD+ oxidoreductase (deaminating); R00145; alanine dehydrogenase; glycine dehydrogenase; 2,4-diaminopentanoate dehydrogenase; lysine dehydrogenase; tryptophan dehydrogenase; glutamate dehydrogenase; phenylalanine dehydrogenase; glutamate dehydrogenase [NAD(P)(+)]; glutamate dehydrogenase (NADP(+)); L-amino-acid dehydrogenase; serine 2-dehydrogenase; valine dehydrogenase (NADP(+)); leucine dehydrogenase
EC numbers: 1.4.1.1 (alanine dehydrogenase); 1.4.1.10 (glycine dehydrogenase); 1.4.1.12 (2,4-diaminopentanoate dehydrogenase); 1.4.1.15 (lysine dehydrogenase); 1.4.1.19 (tryptophan dehydrogenase); 1.4.1.2 (glutamate dehydrogenase); 1.4.1.20 (phenylalanine dehydrogenase); 1.4.1.3 (glutamate dehydrogenase [NAD(P)(+)]); 1.4.1.4 (glutamate dehydrogenase (NADP(+))); 1.4.1.5 (L-amino-acid dehydrogenase); 1.4.1.7 (serine 2-dehydrogenase); 1.4.1.8 (valine dehydrogenase (NADP(+))); 1.4.1.9 (leucine dehydrogenase)
Source identifiers: ModelSEED rxn05778
MetaNetX MNXR146861
